Ketobemidone Action Pathway
Source: PathBank, through Pathway Commons. Organism: Homo sapiens.
Pathway Commons derived these pairs by rule from the database's reactions. Any PMIDs belong to those reactions, and may not test the pair.

Network:
- Each of ABCC8, KCND2, KCNE2, KCNH2, KCNIP2 catalyses a step that precedes the step catalysed by ATP1A1, ATP1A2, ATP1A3, ATP1A4, ATP1B1, ATP1B2, ATP1B3, FXYD2 [PMID 2430951, 2477373, 2559024, 2838329, 8798450, 8918259 and 64 more].
- ALG10B catalyses a step that precedes the step catalysed by ATP1A1, ATP1A2, ATP1A3, ATP1A4, ATP1B1, ATP1B2, ATP1B3, FXYD2.
- Each of ATP1A1, ATP1A2, ATP1A3, ATP1A4, ATP1B1, ATP1B2, ATP1B3, FXYD2 catalyses a step that precedes the step catalysed by CHRNA4, CHRNB2, SCN10A, SCN1B, SCN5A [PMID 1309946, 1325650, 2430951, 2477373, 2559024, 2838329 and 51 more]; SNTA1, SNTB1, SNTB2.
- Each of CHRNA4, CHRNB2 catalyses a step that precedes the step catalysed by ATP1A1, ATP1A2, ATP1A3, ATP1A4, ATP1B1, ATP1B2, ATP1B3, FXYD2 [PMID 1309946, 1325650, 2430951, 2477373, 2559024, 2838329 and 51 more].
- Each of ABCC8, KCND2, KCNE2, KCNH2, KCNIP2 controls transport of the chemical potassium(1+) [PMID 9023774, 9230439, 9452476, 9831708, 10025409, 10219239 and 51 more].
- ALG10B controls transport of the chemical potassium(1+).
- Each of CACNA1A, CACNB1, GRIN1, GRIN2A, ORAI1 controls transport of the chemical calcium(2+) [PMID 1309948, 2457808, 2844759, 5961668, 6218823, 8107964 and 49 more].
- Each of CACNA1C, CACNA2D2 controls transport of the chemical calcium(2+) [PMID 1309948, 2457808, 2844759, 5961668, 6218823, 7641683 and 63 more].
- Each of CACNA1G, CACNA1H, GRIN3A, KCNQ2, KCNQ3, KCNQ4, KCNQ5 controls transport of the chemical calcium(2+).
- Each of CHRNA4, CHRNB2 controls transport of the chemical sodium(1+) [PMID 1309946, 1325650, 7720699, 8626462, 8987816, 9037075 and 38 more]; potassium(1+); calcium(2+) [PMID 1309948, 2457808, 2844759, 5961668, 6218823, 8107964 and 49 more].
- Each of SCN10A, SCN1B, SCN5A controls transport of the chemical sodium(1+) [PMID 1309946, 1325650, 7720699, 8626462, 8987816, 9037075 and 38 more].
- Each of SNTA1, SNTB1, SNTB2 controls transport of the chemical sodium(1+).
- Found in complexes with one another: ATP1A1, ATP1A2, ATP1A3, ATP1A4, ATP1B1, ATP1B2, ATP1B3, FXYD2 [PMID 14681455, 18075585, 19542013, 21228272, 25772291, 35803952 and 1 more].
- Found in complexes with one another: CACNA1A, CACNA2D2, CACNB1.
- Found in complexes with one another: GRIN1, GRIN2A, GRIN3A [PMID 14681455, 18184566, 19793963, 22246434, 24386575, 25556790 and 1 more].
- Found in complexes with one another: CHRNA4, CHRNB2 [PMID 12202488].
- Found in complexes with one another: KCND2, KCNIP2 [PMID 11747815, 14681455].
- Found in complexes with one another: SCN10A, SCN1B.

Genes (36): ABCC8, ALG10B, ATP1A1, ATP1A2, ATP1A3, ATP1A4, ATP1B1, ATP1B2, ATP1B3, CACNA1A, CACNA1C, CACNA1G, CACNA1H, CACNA2D2, CACNB1, CHRNA4, CHRNB2, FXYD2, GRIN1, GRIN2A, GRIN3A, KCND2, KCNE2, KCNH2, KCNIP2, KCNQ2, KCNQ3, KCNQ4, KCNQ5, ORAI1, SCN10A, SCN1B, SCN5A, SNTA1, SNTB1, SNTB2
Small molecules (3): calcium(2+); potassium(1+); sodium(1+)